Tie1: innate immunity interactions
Curated in InnateDB. Organism: Mus musculus.

- Phosphorylation of Tie1 by Tie1 (phosphorylation; Tie1 as enzyme, Tie1 as enzyme target). protein kinase assay, PMID 11865050
- Tie1 physically interacts with Tie1 (physical interaction). gst pull down, PMID 11865050